Organism: Escherichia coli K-12

Transport
Uridine: Periplasmic Space => Cytosol; Hydrogen Ion: Periplasmic Space => Cytosol; transporter in Inner Membrane
Cytidine: Periplasmic Space => Cytosol; Hydrogen Ion: Periplasmic Space => Cytosol; transporter in Inner Membrane
Deoxycytidine: Periplasmic Space => Cytosol; Hydrogen Ion: Periplasmic Space => Cytosol; transporter in Inner Membrane
Deoxyuridine: Periplasmic Space => Cytosol; Hydrogen Ion: Periplasmic Space => Cytosol; transporter in Inner Membrane
Thymidine: Periplasmic Space => Cytosol; Hydrogen Ion: Periplasmic Space => Cytosol; transporter in Inner Membrane
Adenosine: Periplasmic Space => Cytosol; Hydrogen Ion: Periplasmic Space => Cytosol; transporter in Inner Membrane

Function
Involved in nucleoside transmembrane transporter activity. Transports nucleosides with a high affinity. Driven by a proton motive force.

Enzyme or complex: nucleoside:H+ symporter NupG (Nucleoside permease nupG, nupG, UniProt P0AFF4)